12-ethyl-8-isobutylbacteriochlorophyllide e (cpd33746) in ModelSEED biochemistry

formula C37H39MgN4O5, charge -1, mass 643.036; SMILES CCc1c2c3[n]4c1=CC1=[N]5->[Mg]46<-[N]4=C(C=3CC2=O)[C@@H](CCC(=O)[O-])[C@H](C)C4=C(C)c2c(C)c(C(C)O)c([n]26)C=C5C(C=O)=C1CC(C)C

MetaCyc CPD-18881

Formed in:
- 12-ethyl-71,71-dihydroxy-8-isobutylbacteriochlorophyllide c <=> H2O + 12-ethyl-8-isobutylbacteriochlorophyllide e (rxn40681)
- H2O + 2 S-Adenosyl-L-methionine + 12-ethyl-8-isobutylbacteriochlorophyllide c <=> 2 L-Methionine + 2 H+ + 2 5'-Deoxyadenosine + 12-ethyl-8-isobutylbacteriochlorophyllide e (rxn41030, EC 1.17.98.2)
Consumed in:
- H+ + Farnesyldiphosphate + 12-ethyl-8-isobutylbacteriochlorophyllide e <=> PPi + 12-ethyl-8-isobutylbacteriochlorophyll e (rxn48399)